Pathway: glycerol degradation via glycerol kinase pathway
Organism: Afipia carboxidovorans (strain ATCC 49405 / DSM 1227 / KCTC 32145 / OM5) (Oligotropha carboxidovorans)

Class: Polyol metabolism

Sub-pathway: sn-glycerol 3-phosphate from glycerol
Step 1 of 1: Glycerol kinase, gene glpK (OCAR_7441), UniProt B6JJF0, EC 2.7.1.30
  glycerol + ATP = sn-glycerol 3-phosphate + ADP + H(+) [RHEA:21644]
  Regulation: Inhibited by fructose 1,6-bisphosphate (FBP).
  Evidence for the pathway: by sequence model
